A lipid-related gene of Homo sapiens (LIPID MAPS Proteome Database).

Summary: Phosphoinositide 3-kinase gamma is a lipid kinase that produces the lipid second messenger phosphatidylinositol 3,4,5-trisphosphate. The kinase is composed of a catalytic subunit and one of several regulatory subunits, and is chiefly activated by G protein-coupled receptors. This gene encodes a regulatory subunit, and is distantly related to the phosphoinositide-3-kinase, regulatory subunit 5 gene which is located adjacent to this gene on chromosome 7. The orthologous protein in the mouse binds to both the catalytic subunit and to G(beta/gamma), and mediates activation of the kinase subunit downstream of G protein-coupled receptors. Alternative splicing results in multiple transcript variants. [provided by RefSeq, Feb 2014]
BioCyc pathways: 3-phosphoinositide biosynthesis
Reactome pathways: G beta:gamma signalling through PI3Kgamma; GPVI-mediated activation cascade; Synthesis of PIPs at the plasma membrane
GO function: 1-phosphatidylinositol-3-kinase regulator activity (IEA); kinase activity (IEA)
GO component: phosphatidylinositol 3-kinase complex, class IB (IEA)
Domains: Phosphoinositide 3-kinase regulatory subunit 5/6

The entry described above is PIK3R6, phosphoinositide-3-kinase, regulatory subunit 6 (Homo sapiens).